microRNA: rno-miR-103-3p
Species: Rattus norvegicus
Database: miRTarBase
Content: experimentally tested microRNA to target interactions; genes are those of the organism named

Repressed targets with strong evidence (2):
- Srebf1 (sterol regulatory element binding transcription factor 1): qRT-PCR, Western blot; PMID 28375178
- Cacna1c (calcium voltage-gated channel subunit alpha1 C): Luciferase reporter assay, Western blotting, qRT-PCR (site AUUCACUUCUUGUAUAUUUUGCUGCAU); PMID 33995103
